# hsa-miR-3907

Organism: Homo sapiens
Source: miRTarBase
Content: experimentally tested microRNA to target interactions; genes are those of the organism named

Weak evidence from HITS-CLIP, PMID 19536157 (3):
COQ10B GPR132 PILRB

Weak evidence from HITS-CLIP, PMID 23313552 (2):
SLCO3A1, SLC30A5

Weak evidence from HITS-CLIP, PMID 23824327 (8):
FMN1, VPS18, HUNK, SF3A1, BMS1, SSPN, CXXC5, FADS6

Weak evidence from PAR-CLIP, PMID 20371350 (2):
TENT4A AMER2

Weak evidence from PAR-CLIP, PMID 21572407 (4):
CBY1, PAX9, RNF157, SLC2A3

Weak evidence from PAR-CLIP, PMID 22012620 (1):
- MRTFB (myocardin related transcription factor B)

Weak evidence from PAR-CLIP, PMID 22291592 (1):
- GGACT (gamma-glutamylamine cyclotransferase)

Weak evidence from PAR-CLIP, PMID 23592263 (12):
BTG2, CCND1, CDC25B, CSNK1E, FABP3, KLHL11, MRPL12, PDPR, PGAM4, SP100, TBPL1, ZNF74

Weak evidence from PAR-CLIP, PMID 26701625 (8):
- CASTOR2 (cytosolic arginine sensor for mTORC1 subunit 2)
- DAB2IP (DAB2 interacting protein)
- GNB1 (G protein subunit beta 1)
- ISY1-RAB43 (ISY1-RAB43 readthrough)
- LGALS3BP (galectin 3 binding protein)
- ONECUT3 (one cut homeobox 3)
- PGAM1 (phosphoglycerate mutase 1)
- RAB43 (RAB43, member RAS oncogene family)

Weak evidence from PAR-CLIP, PMID 27292025 (2):
NDUFB11, PPIA
